# rno-miR-93-5p

Organism: Rattus norvegicus
Source: miRTarBase
Content: experimentally tested microRNA to target interactions; genes are those of the organism named

Repressed targets with strong evidence (7):
- Epha4 (Eph receptor A4): Luciferase reporter assay, qRT-PCR, Western blot; PMID 26798048
- Kcnj14 (potassium inwardly-rectifying channel, subfamily J, member 14): Luciferase reporter assay, qRT-PCR, Western blot; PMID 24642374
- Limk1 (LIM domain kinase 1): Luciferase reporter assay, qRT-PCR, Western blotting (site UUUCUUGAUCAAAGCCACUUUAG); PMID 31541994
- Mgst1 (microsomal glutathione S-transferase 1): Immunohistochemistry, Luciferase reporter assay, qRT-PCR, Western blot; PMID 21216258
- Rb1 (RB transcriptional corepressor 1): Flow, Immunohistochemistry, Luciferase reporter assay, Microarray, qRT-PCR, Western blot; PMID 27507706
- Sirt1 (sirtuin 1): Immunohistochemistry, Luciferase reporter assay, qRT-PCR, Western blot; PMID 21216258
- Sp1 (Sp1 transcription factor): Immunohistochemistry, Luciferase reporter assay, qRT-PCR, Western blot; PMID 21216258
